One subsystem of Smallbone2013 - Yeast metabolic model with modular rate law (BioModels BIOMD0000000472), a genome-scale metabolic model of Saccharomyces cerevisiae S288C: 10 reactions.
The model assigns no subsystems; reactions are grouped by the KEGG pathway of their KEGG reaction, so a group may be only a fragment of its pathway.

1. carbamoyl-phosphate synthase (glutamine-hydrolysing)
   2 ATP + bicarbonate + L-glutamine <-> 2 ADP + carbamoyl phosphate + L-glutamate + phosphate  (cell)

2. aspartate carbamoyltransferase
   carbamoyl phosphate + L-aspartate <-> N-carbamoyl-L-aspartate + phosphate  (cell)

3. asparagine synthase (glutamine-hydrolysing)
   ATP + L-aspartate + L-glutamine <-> AMP + diphosphate + L-asparagine + L-glutamate  (cell)

4. aspartate transaminase
   L-glutamate + oxaloacetate <-> 2-oxoglutarate + L-aspartate  (cell)

5. L-alanine transaminase
   L-glutamate + pyruvate <-> 2-oxoglutarate + L-alanine  (cell)

6. adenylosuccinate synthase
   GTP + IMP + L-aspartate <-> adenylo-succinate + GDP + phosphate  (cell)

7. adenylosuccinate lyase
   adenylo-succinate <-> AMP + fumarate  (cell)

8. argininosuccinate lyase
   (N(omega)-L-arginino)succinic acid <-> fumarate + L-arginine  (cell)

9. argininosuccinate synthase
   ATP + L-aspartate + L-citrulline <-> (N(omega)-L-arginino)succinic acid + AMP + diphosphate  (cell)

10. phosphoribosylpyrophosphate amidotransferase
   L-glutamine + PRPP <-> 5-phosphoribosylamine + diphosphate + L-glutamate  (cell)

Subsystem: Alanine, aspartate and glutamate metabolism